Organism: Drosophila melanogaster
Source: miRTarBase
Content: experimentally tested microRNA to target interactions; genes are those of the organism named

Repressed targets with strong evidence (4):
- Drice (Death related ICE-like caspase): Western blot; PMID 12725740
- EcR (Ecdysone receptor): Western blot, Luciferase reporter assay (site GGAAGAGAGAAGAGAAUAAAGAUUGU, UGGACUGAU); PMID 17761811
- IP3K2 (Inositol 1,4,5-triphosphate kinase 2): Western blot; PMID 25306920
- sug (sugarbabe): GFP reporter assay, Luciferase reporter assay, Microarray, qRT-PCR; PMID 21159815

microRNA: dme-miR-14-3p
